BioModels MODEL2001030002: HeberleRazquinNavas2019 - The PI3K and MAPK/p38 pathways control stress granuleassembly in a hierarchical manner model 2

Publication: PMID 30923191

All cells and organisms exhibit stress-coping mechanisms to ensure survival. Cytoplasmic protein-RNA assemblies termed stress granules are increasingly recognized to promote cellular survival under stress. Thus, they might represent tumor vulnerabilities that are currently poorly explored. The translation-inhibitory eIF2α kinases are established as main drivers of stress granule assembly. Using a systems approach, we identify the translation enhancers PI3K and MAPK/p38 as pro-stress-granule-kinases. They act through the metabolic master regulator mammalian target of rapamycin complex 1 (mTORC1) to promote stress granule assembly. When highly active, PI3K is the main driver of stress granules; however, the impact of p38 becomes apparent as PI3K activity declines. PI3K and p38 thus act in a hierarchical manner to drive mTORC1 activity and stress granule assembly. Of note, this signaling hierarchy is also present in human breast cancer tissue. Importantly, only the recognition of the PI3K-p38 hierarchy under stress enabled the discovery of p38’s role in stress granule formation. In summary, we assign a new pro-survival function to the key oncogenic kinases PI3K and p38, as they hierarchically promote stress granule formation.

Compartments: default (size 1)

Species
- X1_0: initial 1
- X1_1: initial 0
- X2_0: initial 5.171
- X2_1: initial 0
- X2_2: initial 0.000919884
- X4_0: initial 1
- X4_1: initial 0
- X5_0: initial 9.99523
- X5_1: initial 0
- X8_0: initial 6.40613
- X8_1: initial 0.000755665
- X8_2: initial 0.0496182
- X8_3: initial 0
- X9_0: initial 1.28707
- X9_2: initial 0.00338385
- X10_0: initial 6.51737
- X10_1: initial 0.000545698
- X10_2: initial 0.06359
- X10_3: initial 0
- X11_0: initial 1.71736
- X11_1: initial 0.000123599
- X11_2: initial 0.000381877
- X11_3: initial 0
- X12_0: initial 3.79588
- X12_1: initial 0.00762345
- Akt_pT308_obs: initial 0.215086; fixed
- Akt_pS473_obs: initial 0.0504127; fixed
- TSC1_TSC2_pT1462_obs: initial 0.14529; fixed
- PRAS40_pT246_obs: initial 0.0133202; fixed
- PRAS40_pS183_obs: initial 0.545696; fixed
- fourEBP1_pT37_46_obs: initial 0.426448; fixed
- p70_S6K_pT389_obs: initial 0.0851433; fixed
- p70_S6K_pT229_obs: initial 0.194099; fixed
- IRS1_pS636-639_obs: symbol IRS1_pS636_639_obs; initial 0.237273; fixed

Reactions
1. reaction1: (nothing) => X1_0
   modifiers: X1_0, X1_1 (raises the rate)
   rate = default * Function_for_reaction1_0(X1_0, X1_1, Y1, default)
2. reaction2: (nothing) => X1_1
   modifiers: X1_0, X1_1
   rate = default * Function_for_reaction2_0(X1_0, X1_1, Y1, default)
3. reaction3: (nothing) => X2_0
   modifiers: X11_1, X11_3, X1_1, X2_0, X2_2
   rate = default * Function_for_reaction3_0(X11_1, X11_3, X1_1, X2_0, X2_2, a1_X2_0, b_X2_2, default)
4. reaction4: (nothing) => X2_1
   modifiers: X11_1 (lowers the rate), X11_3 (lowers the rate), X1_1 (raises the rate), X2_0 (raises the rate), X2_1
   rate = default * Function_for_reaction4_0(X11_1, X11_3, X1_1, X2_0, X2_1, default)
5. reaction5: (nothing) => X2_2
   modifiers: X11_1 (raises the rate), X11_3 (raises the rate), X2_0 (raises the rate), X2_1 (raises the rate), X2_2
   rate = default * Function_for_reaction5_0(X11_1, X11_3, X2_0, X2_1, X2_2, a1_X2_0, b_X2_2, default)
6. reaction6: (nothing) => X4_0
   modifiers: X2_1, X4_0, X4_1 (raises the rate)
   rate = default * Function_for_reaction6_0(X2_1, X4_0, X4_1, Y3, Y4, a_X4_0, b_X4_1, default, k_stress_1)
7. reaction7: (nothing) => X4_1
   modifiers: X2_1, X4_0, X4_1
   rate = default * Function_for_reaction7_0(X2_1, X4_0, X4_1, Y3, Y4, a_X4_0, b_X4_1, default, k_stress_1)
8. reaction8: (nothing) => X5_0
   modifiers: X4_1 (lowers the rate), X5_0, X5_1 (raises the rate)
   rate = default * Function_for_reaction8_0(X4_1, X5_0, X5_1, a_X5_0, b_X5_1, default)
9. reaction9: (nothing) => X5_1
   modifiers: X4_1, X5_0, X5_1
   rate = default * Function_for_reaction9_0(X4_1, X5_0, X5_1, a_X5_0, b_X5_1, default)
10. reaction10: (nothing) => X8_0
   modifiers: X4_1, X5_1, X8_0, X8_1, X8_2
   rate = default * Function_for_reaction10_1_0(X4_1, X5_1, X8_0, X8_1, X8_2, Y5, a1_X8_0, a2_X8_0, b_X8_1, b_X8_2, default)
11. reaction11: (nothing) => X8_1
   modifiers: X4_1 (lowers the rate), X5_1 (raises the rate), X8_0 (raises the rate), X8_1, X8_3 (raises the rate)
   rate = default * Function_for_reaction11_0(X4_1, X5_1, X8_0, X8_1, X8_3, Y5, a1_X8_0, b_X8_1, b_X8_2, default)
12. reaction12: (nothing) => X8_2
   modifiers: X4_1 (raises the rate), X5_1 (lowers the rate), X8_0 (raises the rate), X8_2, X8_3 (raises the rate)
   rate = default * Function_for_reaction12_1_0(X4_1, X5_1, X8_0, X8_2, X8_3, Y5, a2_X8_0, b_X8_1, b_X8_2, default)
13. reaction13: (nothing) => X8_3
   modifiers: X4_1 (raises the rate), X5_1 (raises the rate), X8_1 (raises the rate), X8_2 (raises the rate), X8_3
   rate = default * Function_for_reaction13_0(X4_1, X5_1, X8_1, X8_2, X8_3, Y5, a1_X8_0, a2_X8_0, b_X8_1, b_X8_2, default)
14. reaction14: (nothing) => X9_0
   modifiers: X8_1, X8_2, X8_3, X9_0, X9_2
   rate = default * Function_for_reaction14_1_0(X8_1, X8_2, X8_3, X9_0, X9_2, a2_X9_0, b_X9_2, default)
15. reaction15: (nothing) => X9_2
   modifiers: X8_1 (raises the rate), X8_2 (raises the rate), X8_3 (raises the rate), X9_0 (raises the rate), X9_2
   rate = default * Function_for_reaction15_1_0(X8_1, X8_2, X8_3, X9_0, X9_2, a2_X9_0, b_X9_2, default)
16. reaction16: (nothing) => X10_0
   modifiers: X10_0, X10_1, X10_2, X10_3, X8_1, X8_2, X8_3, X9_0, X9_2
   rate = default * Function_for_reaction16_2_0(X10_0, X10_1, X10_2, X10_3, X8_1, X8_2, X8_3, X9_0, X9_2, Y2, a1_X10_0, a2_X10_0, a_X6_Y2, b_X10_1, b_X10_2, default)
17. reaction17: (nothing) => X10_1
   modifiers: X10_0 (raises the rate), X10_1, X10_2 (raises the rate), X10_3 (raises the rate), X8_1 (lowers the rate), X8_2 (lowers the rate), X8_3 (lowers the rate), X9_0 (lowers the rate), X9_2 (raises the rate)
   rate = default * Function_for_reaction17_2_0(X10_0, X10_1, X10_2, X10_3, X8_1, X8_2, X8_3, X9_0, X9_2, Y2, a1_X10_0, a_X10_1, a_X6_Y2, b_X10_1, b_X10_2, default)
18. reaction18: (nothing) => X10_2
   modifiers: X10_0 (raises the rate), X10_1, X10_2, X10_3 (raises the rate), X8_1 (raises the rate), X8_2 (raises the rate), X8_3 (raises the rate), X9_0, X9_2
   rate = default * Function_for_reaction18_2_0(X10_0, X10_1, X10_2, X10_3, X8_1, X8_2, X8_3, X9_0, X9_2, Y2, a2_X10_0, a_X10_2, a_X6_Y2, b_X10_1, b_X10_2, default)
19. reaction19: (nothing) => X10_3
   modifiers: X10_0, X10_1, X10_2, X10_3, X8_1, X8_2, X8_3, X9_0, X9_2
   rate = default * Function_for_reaction19_2_0(X10_0, X10_1, X10_2, X10_3, X8_1, X8_2, X8_3, X9_0, X9_2, Y2, a_X10_1, a_X10_2, a_X6_Y2, b_X10_1, b_X10_2, default)
20. reaction20: (nothing) => X11_0
   modifiers: X10_0 (raises the rate), X10_1 (lowers the rate), X10_2 (lowers the rate), X10_3 (lowers the rate), X11_0, X11_1 (raises the rate), X11_2 (raises the rate), X5_0 (lowers the rate), X9_0 (raises the rate), X9_2 (lowers the rate)
   rate = default * Function_for_reaction20_1_0(X10_0, X10_1, X10_2, X10_3, X11_0, X11_1, X11_2, X5_0, X9_0, X9_2, Y2, a1_X11_0, a2_X11_0, a_X6_Y2, b_X11_1, b_X11_2, default)
21. reaction21: (nothing) => X11_1
   modifiers: X10_0 (lowers the rate), X10_1 (raises the rate), X10_2 (raises the rate), X10_3 (raises the rate), X11_0 (raises the rate), X11_1, X11_3 (raises the rate), X5_0 (lowers the rate), X9_0 (lowers the rate), X9_2 (raises the rate)
   rate = default * Function_for_reaction21_1_0(X10_0, X10_1, X10_2, X10_3, X11_0, X11_1, X11_3, X5_0, X9_0, X9_2, Y2, a1_X11_0, a_X6_Y2, b_X11_1, b_X11_2, default)
22. reaction22: (nothing) => X11_2
   modifiers: X10_0, X10_1, X10_2, X10_3, X11_0 (raises the rate), X11_2, X11_3 (raises the rate), X5_0 (raises the rate), X9_0, X9_2
   rate = default * Function_for_reaction22_1_0(X10_0, X10_1, X10_2, X10_3, X11_0, X11_2, X11_3, X5_0, X9_0, X9_2, Y2, a2_X11_0, a_X6_Y2, b_X11_1, b_X11_2, default)
23. reaction23: (nothing) => X11_3
   modifiers: X10_0, X10_1, X10_2, X10_3, X11_1, X11_2, X11_3, X5_0, X9_0, X9_2
   rate = default * Function_for_reaction23_1_0(X10_0, X10_1, X10_2, X10_3, X11_1, X11_2, X11_3, X5_0, X9_0, X9_2, Y2, a1_X11_0, a2_X11_0, a_X6_Y2, b_X11_1, b_X11_2, default)
24. reaction24: (nothing) => X12_0
   modifiers: X10_0, X10_1, X10_2, X10_3, X12_0, X12_1, X9_0, X9_2
   rate = default * Function_for_reaction24_1_0(X10_0, X10_1, X10_2, X10_3, X12_0, X12_1, X9_0, X9_2, Y2, a_X12_0, a_X6_Y2, b_X12_1, default)
25. reaction25: (nothing) => X12_1
   modifiers: X10_0, X10_1, X10_2, X10_3, X12_0, X12_1, X9_0, X9_2
   rate = default * Function_for_reaction25_1_0(X10_0, X10_1, X10_2, X10_3, X12_0, X12_1, X9_0, X9_2, Y2, a_X12_0, a_X6_Y2, b_X12_1, default)

Rules and equations
- Akt_pT308_obs = ModelValue_73 * X8_1 + ModelValue_73 * X8_3
- IRS1_pS636_639_obs = ModelValue_81 * X2_2
- fourEBP1_pT37_46_obs = ModelValue_78 * X12_1
- Akt_pS473_obs = ModelValue_74 * X8_2 + ModelValue_74 * X8_3
- PRAS40_pT246_obs = ModelValue_76 * X10_2 + ModelValue_76 * X10_3
- p70_S6K_pT389_obs = ModelValue_79 * X11_1 + ModelValue_79 * X11_3
- PRAS40_pS183_obs = ModelValue_77 * X10_1 + ModelValue_77 * X10_3
- TSC1_TSC2_pT1462_obs = ModelValue_75 * X9_2
- p70_S6K_pT229_obs = ModelValue_80 * X11_2 + ModelValue_80 * X11_3

Functions
- Function_for_reaction2_0(X1_0, X1_1, Y1, default) = (X1_0 * Y1 - X1_1) / default
- Function_for_reaction3_0(X11_1, X11_3, X1_1, X2_0, X2_2, a1_X2_0, b_X2_2, default) = (X2_2 * b_X2_2 - X1_1 * X2_0 - X2_0 * a1_X2_0 * (X11_1 + X11_3)) / default
- Function_for_reaction1_0(X1_0, X1_1, Y1, default) = (X1_1 - X1_0 * Y1) / default
- Function_for_reaction6_0(X2_1, X4_0, X4_1, Y3, Y4, a_X4_0, b_X4_1, default, k_stress_1) = (X4_1 * b_X4_1 + X4_0 * (X2_1 * a_X4_0 + Y3 * k_stress_1) * (Y4 - 1)) / default
- Function_for_reaction5_0(X11_1, X11_3, X2_0, X2_1, X2_2, a1_X2_0, b_X2_2, default) = (X2_1 * (X11_1 + X11_3) - X2_2 * b_X2_2 + X2_0 * a1_X2_0 * (X11_1 + X11_3)) / default
- Function_for_reaction9_0(X4_1, X5_0, X5_1, a_X5_0, b_X5_1, default) = (X4_1 * X5_0 * a_X5_0 - X5_1 * b_X5_1) / default
- Function_for_reaction7_0(X2_1, X4_0, X4_1, Y3, Y4, a_X4_0, b_X4_1, default, k_stress_1) = ((-X4_1) * b_X4_1 - X4_0 * (X2_1 * a_X4_0 + Y3 * k_stress_1) * (Y4 - 1)) / default
- Function_for_reaction4_0(X11_1, X11_3, X1_1, X2_0, X2_1, default) = (X1_1 * X2_0 - X2_1 * (X11_1 + X11_3)) / default
- Function_for_reaction15_1_0(X8_1, X8_2, X8_3, X9_0, X9_2, a2_X9_0, b_X9_2, default) = (X9_0 * a2_X9_0 * (X8_1 + X8_2 + X8_3) - X9_2 * b_X9_2) / default
- Function_for_reaction8_0(X4_1, X5_0, X5_1, a_X5_0, b_X5_1, default) = (X5_1 * b_X5_1 - X4_1 * X5_0 * a_X5_0) / default
- Function_for_reaction13_0(X4_1, X5_1, X8_1, X8_2, X8_3, Y5, a1_X8_0, a2_X8_0, b_X8_1, b_X8_2, default) = ((-X8_3) * b_X8_1 - X8_3 * b_X8_2 - 2 * X4_1 * X8_1 * a1_X8_0 * (0.83 * Y5 - 1) - 2 * X5_1 * X8_2 * a2_X8_0 * (0.83 * Y5 - 1)) / default
- Function_for_reaction11_0(X4_1, X5_1, X8_0, X8_1, X8_3, Y5, a1_X8_0, b_X8_1, b_X8_2, default) = (X8_3 * b_X8_2 - X8_1 * b_X8_1 + 2 * X4_1 * X8_1 * a1_X8_0 * (0.83 * Y5 - 1) - X5_1 * X8_0 * a1_X8_0 * (0.83 * Y5 - 1)) / default
- Function_for_reaction14_1_0(X8_1, X8_2, X8_3, X9_0, X9_2, a2_X9_0, b_X9_2, default) = (X9_2 * b_X9_2 - X9_0 * a2_X9_0 * (X8_1 + X8_2 + X8_3)) / default
- Function_for_reaction21_1_0(X10_0, X10_1, X10_2, X10_3, X11_0, X11_1, X11_3, X5_0, X9_0, X9_2, Y2, a1_X11_0, a_X6_Y2, b_X11_1, b_X11_2, default) = (X11_3 * b_X11_2 - X11_1 * b_X11_1 + X11_0 * (Y2 * a_X6_Y2 + a1_X11_0 * (X10_0 / (X10_0 + X10_1 + X10_2 + X10_3) - 1) * (X9_0 / (X9_0 + X9_2) - 1)) - 2 * X11_1 * X5_0 * a1_X11_0) / default
- Function_for_reaction10_1_0(X4_1, X5_1, X8_0, X8_1, X8_2, Y5, a1_X8_0, a2_X8_0, b_X8_1, b_X8_2, default) = (X8_1 * b_X8_1 + X8_2 * b_X8_2 + X5_1 * X8_0 * a1_X8_0 * (0.83 * Y5 - 1) + X4_1 * X8_0 * a2_X8_0 * (0.83 * Y5 - 1)) / default
- Function_for_reaction17_2_0(X10_0, X10_1, X10_2, X10_3, X8_1, X8_2, X8_3, X9_0, X9_2, Y2, a1_X10_0, a_X10_1, a_X6_Y2, b_X10_1, b_X10_2, default) = (X10_3 * b_X10_2 - X10_1 * b_X10_1 + X10_0 * (Y2 * a_X6_Y2 + a1_X10_0 * (X10_0 / (X10_0 + X10_1 + X10_2 + X10_3) - 1) * (X9_0 / (X9_0 + X9_2) - 1)) - X10_1 * a_X10_1 * (X8_1 + X8_2 + X8_3)) / default
- Function_for_reaction22_1_0(X10_0, X10_1, X10_2, X10_3, X11_0, X11_2, X11_3, X5_0, X9_0, X9_2, Y2, a2_X11_0, a_X6_Y2, b_X11_1, b_X11_2, default) = (X11_3 * b_X11_1 - X11_2 * b_X11_2 - X11_2 * (Y2 * a_X6_Y2 + 2 * a2_X11_0 * (X10_0 / (X10_0 + X10_1 + X10_2 + X10_3) - 1) * (X9_0 / (X9_0 + X9_2) - 1)) + X11_0 * X5_0 * a2_X11_0) / default
- Function_for_reaction18_2_0(X10_0, X10_1, X10_2, X10_3, X8_1, X8_2, X8_3, X9_0, X9_2, Y2, a2_X10_0, a_X10_2, a_X6_Y2, b_X10_1, b_X10_2, default) = (X10_3 * b_X10_1 - X10_2 * b_X10_2 - X10_2 * (Y2 * a_X6_Y2 + a_X10_2 * (X10_0 / (X10_0 + X10_1 + X10_2 + X10_3) - 1) * (X9_0 / (X9_0 + X9_2) - 1)) + X10_0 * a2_X10_0 * (X8_1 + X8_2 + X8_3)) / default
- Function_for_reaction16_2_0(X10_0, X10_1, X10_2, X10_3, X8_1, X8_2, X8_3, X9_0, X9_2, Y2, a1_X10_0, a2_X10_0, a_X6_Y2, b_X10_1, b_X10_2, default) = (X10_1 * b_X10_1 + X10_2 * b_X10_2 - X10_0 * (Y2 * a_X6_Y2 + a1_X10_0 * (X10_0 / (X10_0 + X10_1 + X10_2 + X10_3) - 1) * (X9_0 / (X9_0 + X9_2) - 1)) - X10_0 * a2_X10_0 * (X8_1 + X8_2 + X8_3)) / default
- Function_for_reaction19_2_0(X10_0, X10_1, X10_2, X10_3, X8_1, X8_2, X8_3, X9_0, X9_2, Y2, a_X10_1, a_X10_2, a_X6_Y2, b_X10_1, b_X10_2, default) = (X10_2 * (Y2 * a_X6_Y2 + a_X10_2 * (X10_0 / (X10_0 + X10_1 + X10_2 + X10_3) - 1) * (X9_0 / (X9_0 + X9_2) - 1)) - X10_3 * b_X10_2 - X10_3 * b_X10_1 + X10_1 * a_X10_1 * (X8_1 + X8_2 + X8_3)) / default
- Function_for_reaction23_1_0(X10_0, X10_1, X10_2, X10_3, X11_1, X11_2, X11_3, X5_0, X9_0, X9_2, Y2, a1_X11_0, a2_X11_0, a_X6_Y2, b_X11_1, b_X11_2, default) = (X11_2 * (Y2 * a_X6_Y2 + 2 * a2_X11_0 * (X10_0 / (X10_0 + X10_1 + X10_2 + X10_3) - 1) * (X9_0 / (X9_0 + X9_2) - 1)) - X11_3 * b_X11_2 - X11_3 * b_X11_1 + 2 * X11_1 * X5_0 * a1_X11_0) / default
- Function_for_reaction24_1_0(X10_0, X10_1, X10_2, X10_3, X12_0, X12_1, X9_0, X9_2, Y2, a_X12_0, a_X6_Y2, b_X12_1, default) = (X12_1 * b_X12_1 - X12_0 * (Y2 * a_X6_Y2 + a_X12_0 * (X10_0 / (X10_0 + X10_1 + X10_2 + X10_3) - 1) * (X9_0 / (X9_0 + X9_2) - 1))) / default
- Function_for_reaction25_1_0(X10_0, X10_1, X10_2, X10_3, X12_0, X12_1, X9_0, X9_2, Y2, a_X12_0, a_X6_Y2, b_X12_1, default) = (X12_0 * (Y2 * a_X6_Y2 + a_X12_0 * (X10_0 / (X10_0 + X10_1 + X10_2 + X10_3) - 1) * (X9_0 / (X9_0 + X9_2) - 1)) - X12_1 * b_X12_1) / default
- Function_for_reaction12_1_0(X4_1, X5_1, X8_0, X8_2, X8_3, Y5, a2_X8_0, b_X8_1, b_X8_2, default) = (X8_3 * b_X8_1 - X8_2 * b_X8_2 - X4_1 * X8_0 * a2_X8_0 * (0.83 * Y5 - 1) + 2 * X5_1 * X8_2 * a2_X8_0 * (0.83 * Y5 - 1)) / default
- Function_for_reaction20_1_0(X10_0, X10_1, X10_2, X10_3, X11_0, X11_1, X11_2, X5_0, X9_0, X9_2, Y2, a1_X11_0, a2_X11_0, a_X6_Y2, b_X11_1, b_X11_2, default) = (X11_1 * b_X11_1 + X11_2 * b_X11_2 - X11_0 * (Y2 * a_X6_Y2 + a1_X11_0 * (X10_0 / (X10_0 + X10_1 + X10_2 + X10_3) - 1) * (X9_0 / (X9_0 + X9_2) - 1)) - X11_0 * X5_0 * a2_X11_0) / default

Parameters
a1_X10_0 = 0.00224746; a1_X11_0 = 10; a1_X2_0 = 0.0496463; a1_X8_0 = 7.54244; a2_X10_0 = 0.0210071; a2_X11_0 = 9.28229e-05; a2_X8_0 = 0.0719018; a2_X9_0 = 0.640709; a_X10_1 = 0.356417; a_X10_2 = 1.00029e-05; a_X12_0 = 0.668883; a_X4_0 = 0.000292415
a_X5_0 = 1e-05; a_X6_Y2 = 6.46252e-05; b_X10_1 = 0.847968; b_X10_2 = 0.0136601; b_X11_1 = 9.99991; b_X11_2 = 10; b_X12_1 = 0.0296606; b_X2_2 = 0.0483991; b_X4_1 = 0.00115886; b_X5_1 = 0.521274; b_X8_1 = 0.00264164; b_X8_2 = 1e-05
b_X9_2 = 10; init_X10_0_MCF7_Wm = 6.51737; init_X10_1_MCF7_Wm = 0.000545698; init_X10_2_MCF7_Wm = 0.06359; init_X11_0_MCF7_Wm = 1.71736; init_X11_1_MCF7_Wm = 0.000123599; init_X11_2_MCF7_Wm = 0.000381877; init_X12_0_MCF7_Wm = 3.79588; init_X12_1_MCF7_Wm = 0.00762345; init_X2_0_MCF7_Wm = 5.171; init_X2_2_MCF7_Wm = 0.000919884; init_X5_0_MCF7_Wm = 9.99523
init_X8_0_MCF7_Wm = 6.40613; init_X8_1_MCF7_Ars = 0.000755665; init_X8_1_MCF7_WmFr = 1; init_X8_2_MCF7_Ars = 0.394766; init_X8_2_MCF7_WmFr = 0.12569; init_X9_0_MCF7_Wm = 1.28707; init_X9_2_MCF7_Wm = 0.00338385; k_stress_1 = 0.626587; Y1 = 0; Y2 = 1; Y3 = 1; Y4 = 1
Y5 = 0; scale_Akt_pT308 = 284.632; scale_Akt_pT473 = 1.01601; scale_TSC1_TSC2_pT1462 = 42.9362; scale_PRAS40_pT246 = 0.209471; scale_PRAS40_pS183 = 999.997; scale_fourEBP1_pT37_46 = 55.939; scale_p70_S6K_pT389 = 688.868; scale_p70_S6K_pT229 = 508.277; scale_IRS1_pS636_639 (scale_IRS1_pS636-639) = 257.938; ModelValue_73 (Initial for scale_Akt_pT308) = 284.632; ModelValue_74 (Initial for scale_Akt_pT473) = 1.01601
ModelValue_81 (Initial for scale_IRS1_pS636-639) = 257.938; ModelValue_77 (Initial for scale_PRAS40_pS183) = 999.997; ModelValue_76 (Initial for scale_PRAS40_pT246) = 0.209471; ModelValue_75 (Initial for scale_TSC1_TSC2_pT1462) = 42.9362; ModelValue_78 (Initial for scale_fourEBP1_pT37_46) = 55.939; ModelValue_80 (Initial for scale_p70_S6K_pT229) = 508.277; ModelValue_79 (Initial for scale_p70_S6K_pT389) = 688.868

Initial assignments
- X2_0 = init_X2_0_MCF7_Wm
- X2_2 = init_X2_2_MCF7_Wm
- X5_0 = init_X5_0_MCF7_Wm
- X8_0 = init_X8_0_MCF7_Wm
- X8_1 = init_X8_1_MCF7_Ars * init_X8_1_MCF7_WmFr
- X8_2 = init_X8_2_MCF7_Ars * init_X8_2_MCF7_WmFr
- X9_0 = init_X9_0_MCF7_Wm
- X9_2 = init_X9_2_MCF7_Wm
- X10_0 = init_X10_0_MCF7_Wm
- X10_1 = init_X10_1_MCF7_Wm
- X10_2 = init_X10_2_MCF7_Wm
- X11_0 = init_X11_0_MCF7_Wm
- X11_1 = init_X11_1_MCF7_Wm
- X11_2 = init_X11_2_MCF7_Wm
- X12_0 = init_X12_0_MCF7_Wm
- X12_1 = init_X12_1_MCF7_Wm
- ModelValue_73 = scale_Akt_pT308
- ModelValue_74 = scale_Akt_pT473
- ModelValue_81 = scale_IRS1_pS636_639
- ModelValue_77 = scale_PRAS40_pS183
- ModelValue_76 = scale_PRAS40_pT246
- ModelValue_75 = scale_TSC1_TSC2_pT1462
- ModelValue_78 = scale_fourEBP1_pT37_46
- ModelValue_80 = scale_p70_S6K_pT229
- ModelValue_79 = scale_p70_S6K_pT389